dihydrotetrabenazine
Rattus norvegicus, Comparative Toxicogenomics Database, MeSH C032811

Interactions in context:
- SLC18A2 protein binds to dihydrotetrabenazine (PMID 18287335)
